Methylglyoxal Metabolism in Escherichia coli O26:H11 str. 11368
Subsystem of iECO26_1355, a genome-scale metabolic model of Escherichia coli O26:H11 str. 11368. It holds 9 reactions and 8 genes.

- Aminoacetone + H2O + O2 -> Hydrogen peroxide + Methylglyoxal + Ammonium in the cytosol. Aminoacetone:oxygen oxidoreductase(deaminating)(flavin-containing) (EC 1.4.3.4, 1.4.3.21, 1.4.3.6), no gene assigned.
- H+ + Methylglyoxal + NADPH -> Acetol cytosol + NADP+ in the cytosol. Aldose reductase (methylglyoxal) (EC 1.1.1.-), encoded by dkgA or dkgB or yeaE or yghZ.
- H2O + Methylglyoxal -> H+ + D-Lactate in the cytosol. Glyoxalase III (EC 4.2.1.130), no gene assigned.
- Reduced glutathione + Methylglyoxal -> (R)-S-Lactoylglutathione in the cytosol. Lactoylglutathione lyase (EC 4.4.1.5), encoded by gloA.
- H2O + (R)-S-Lactoylglutathione -> Reduced glutathione + H+ + D-Lactate in the cytosol. Hydroxyacylglutathione hydrolase (EC 3.1.2.6), encoded by gloB.
- H+ + Methylglyoxal + NADH -> D-Lactaldehyde + NAD+ in the cytosol. D-Lactaldehyde:NAD+ 1-oxidoreductase (EC 1.1.1.79, 1.1.1.78), encoded by gldA.
- H+ + D-Lactaldehyde + NADH <-> (R)-Propane-1,2-diol + NAD+ in the cytosol. Lacaldehyde reductase (R-propane-1,2-diol forming) (EC 1.1.1.77), no gene assigned.
- H+ + Methylglyoxal + NADPH -> L-Lactaldehyde + NADP+ in the cytosol. L-Lactaldehyde:NADP+ 1-oxidoreductase (EC 1.1.1.283, 1.2.1.49), no gene assigned.
- Dihydroxyacetone phosphate -> Methylglyoxal + Phosphate in the cytosol. Methylglyoxal synthase (EC 4.2.3.3), encoded by mgsA.